Type: protein
Organism: Homo sapiens

Targets:
[this protein] up-regulates MAP2K7 by binding. PMID 10490659, PMID 9733513
[this protein] up-regulates MAPK8 by binding. PMID 10490659
[this protein] up-regulates MAPK8IP1 by binding. PMID 10490659
[this protein] up-regulates MAPK9 by binding. PMID 10490659

Regulator: MAPK8IP2
Identifier: Q13387
Protein name: C-Jun-amino-terminal kinase-interacting protein 2